A compound

Properties:
  Formula: C21H29BrO3
  Exact mass: 408.13
  Mol weight: 409.3572

This compound is 12alpha-Bromo-11beta-hydroxypregn-4-ene-3,20-dione.
KEGG compound C14669
Also called: 11beta-Hydroxy-12alpha-bromoprogesterone

Cross-references:
  CAS: 1242-47-3
  PubChem: 17395668
  ChEBI: 34152
  NIKKAJI: J67.038C
